L-methionine biosynthesis via salvage pathway in Aspergillus clavatus (strain ATCC 1007 / CBS 513.65 / DSM 816 / NCTC 3887 / NRRL 1 / QM 1276 / 107)

Class: Amino-acid biosynthesis

Sub-pathway: L-methionine from S-methyl-5-thio-alpha-D-ribose 1-phosphate
Step 1 of 6: Methylthioribose-1-phosphate isomerase, gene mri1, UniProt A1CGN9, EC 5.3.1.23
  5-(methylsulfanyl)-alpha-D-ribose 1-phosphate = 5-(methylsulfanyl)-D-ribulose 1-phosphate [RHEA:19989]
  Location: Cytoplasm. Nucleus
  Evidence for the pathway: by sequence model
Step 2 of 6: Methylthioribulose-1-phosphate dehydratase, gene mde1, UniProt A1CIK4, EC 4.2.1.109
  5-(methylsulfanyl)-D-ribulose 1-phosphate = 5-methylsulfanyl-2,3-dioxopentyl phosphate + H2O [RHEA:15549]
  Cofactors: Zn(2+)
  Location: Cytoplasm
  Function: Catalyzes the dehydration of methylthioribulose-1-phosphate (MTRu-1-P) into 2,3-diketo-5-methylthiopentyl-1-phosphate (DK-MTP-1-P).
  Evidence for the pathway: by sequence model
